MNXR124020: TRANS-RXN0-463.cp

Reaction: 5,6-dimethylbenzimidazole [side 1] = 5,6-dimethylbenzimidazole [side 2]
Mass and charge balanced. Transport between compartments.
Compounds:
- 5,6-dimethylbenzimidazole (MNXM1531; chebi:15890), C9H10N2, charge 0, SMILES CC1=C(C)C=C2NC=NC2=C1

The same reaction in each source database:
- MetaCyc TRANS-RXN0-463: 5,6-dimethylbenzimidazole [outside] => 5,6-dimethylbenzimidazole [inside]
- ModelSEED rxn29191 (TRANS-RXN0-463.cp): Dimethylbenzimidazole [inside] = Dimethylbenzimidazole [outside]
